Relations of Homo sapiens EHHADH in Comparative Toxicogenomics Database, through Pathway Commons
Pathway Commons computed the links between genes from records about chemicals. Many just mean that two genes share a chemical or a treatment in the cited papers.

EHHADH has its expression controlled by PPARA [PMID 19751795].
EHHADH is affected by (-)-epigallocatechin 3-gallate [PMID 22079256, 31195006]; 1-chloro-2,4-dinitrobenzene [PMID 17374397]; 1-nitropyrene [PMID 19041380]; 17beta-estradiol [PMID 19484750, 20106945, 32145629]; 2,3,7,8-tetrachlorodibenzodioxine [PMID 16054898, 20106945, 21215274, 21632981, 21724226]; 4-(ethoxymethylene)-2-phenyloxazol-5-one [PMID 17374397]; FR900359 [PMID 37730182]; GW 4064 [PMID 30611723]; GW 7647 [PMID 22465071, 30611723]; Gold [PMID 36057382]; N(alpha)-methyl-L-tryptophan [PMID 31054353]; O-methyleugenol [PMID 32234424]; Rosiglitazone [PMID 21515302, 23166672, 35337807]; S-(1,2-dichlorovinyl)-L-cysteine [PMID 35811015]; acetylsalicylic acid [PMID 27089845]; acrolein [PMID 32699268]; acrylamide [PMID 32763439]; aflatoxin B1 [PMID 20106945, 27153756, 33354967]; alpha-pinene [PMID 32699268]; amiodarone [PMID 27089845]; azathioprine [PMID 22623647]; benzo[a]pyrene [PMID 17292933, 21632981, 27901495, 32234424]; bisphenol A [PMID 21786754, 30903817]; butanal [PMID 26079696]; caffeine [PMID 35688186].
EHHADH is affected by cisplatin [PMID 27392435]; copper(II) sulfate [PMID 19549813]; cyclosporin A [PMID 20106945, 23830897, 25562108, 27089845, 27989131]; deoxycholic acid [PMID 27089845]; genistein [PMID 26865667]; isoflavones [PMID 17374662]; ivermectin [PMID 32959892]; lipopolysaccharide [PMID 27339419, 35811015]; methotrexate [PMID 17400583]; methylmercury chloride [PMID 23458150, 28001369]; nickel sulfate [PMID 17374397, 22714537]; oleic acid [PMID 30611723]; ozone [PMID 32699268]; paracetamol [PMID 25704631, 29067470, 29246445]; perfluorobutanesulfonic acid [PMID 21705711, 32534104, 34695511, 35337807]; perfluorobutyric acid [PMID 23567314, 34474067, 34695511, 35337807]; perfluorodecanoic acid [PMID 23567314, 27344344, 35337807]; perfluorododecanoic acid [PMID 35337807]; perfluoroheptanoic acid [PMID 23567314, 35337807]; perfluorohexanesulfonic acid [PMID 21705711, 23567314, 28558994, 34695511, 35337807]; perfluorohexanoic acid [PMID 23567314, 35337807, 36435305]; perfluorononanoic acid [PMID 32588087]; perfluorooctanesulfonamide [PMID 35337807]; perfluorooctanoic acid; perfluoroundecanoic acid [PMID 35337807].
EHHADH is affected by potassium chromate [PMID 22079256]; quercetin [PMID 16455785, 21632981]; silicon dioxide [PMID 25895662]; sodium arsenite [PMID 22714537, 29301061, 29361514, 36209798]; sulfluramid [PMID 35337807]; tamoxifen [PMID 27089845]; tetracycline [PMID 27089845]; trichostatin A [PMID 24935251]; urethane [PMID 28818685]; valproic acid [PMID 24489787, 24535564, 24935251, 25716160, 27089845, 29154799 and 1 more]; volatile organic compound [PMID 32699268].